PR 39
Homo sapiens, Comparative Toxicogenomics Database, MeSH C072212

Effects on cell and tissue processes:
- PR 39 inhibits the reaction [Tetradecanoylphorbol Acetate results in increased positive regulation of superoxide anion generation], in Blood, Neutrophils, Cells, Cultured (PMID 12388057)
